Organism: Nicotiana tabacum (Common tobacco)

Member: Deoxyhypusine synthase, gene DHS1, UniProt Q9SC80, EC 2.5.1.46
  [eIF5A protein]-L-lysine + spermidine = [eIF5A protein]-deoxyhypusine + propane-1,3-diamine [RHEA:33299]
  Cofactors: NAD(+)
  Function: Catalyzes the NAD-dependent oxidative cleavage of spermidine and the subsequent transfer of the butylamine moiety of spermidine to the epsilon-amino group of a specific lysine residue of the eIF-5A precursor protein to form the intermediate deoxyhypusine residue. Also able to produce homospermidine from putrescine.

Pathway: eIF5A hypusination (protein modification) in Nicotiana tabacum (Common tobacco).
